EC 1.14.11.37: kanamycin B dioxygenase (BRENDA)
Reaction: kanamycin B + 2-oxoglutarate + O2 = 2'-dehydrokanamycin A + succinate + NH3 + CO2
Class: Oxidoreductases > Acting on paired donors, with incorporation or reduction of molecular oxygen > With 2-oxoglutarate as one donor, and incorporation of one atom of oxygen into each donor
Synonyms: kanJ
BRENDA pathways: kanamycin biosynthesis
MetaCyc pathways: kanamycin biosynthesis

Sucipto, H.; Kudo, F.; Eguchi, T. The last step of kanamycin biosynthesis: unique deamination reaction catalyzed by the alpha-ketoglutarate-dependent nonheme iron dioxygenase KanJ and the NADPH-dependent reductase KanK (2012), Angew. Chem. Int. Ed. Engl., 51, 3428-3431.
Organisms: Streptomyces kanamyceticus
Natural substrates and products: kanamycin B + 2-oxoglutarate + O2 <=> 2'-dehydrokanamycin A + succinate + NH3 + CO2
Metals and ions: Fe2+ (the enzyme is dependent on exogenous ferrous ions, although residual activity is also observed in the absence of exogenous Fe2+)
Activators (+): 2-oxoglutarate (dependent on)
Purification: nickel-affinity column chromatography
Names used: kanJ

Gao, W.; Wu, Z.; Sun, J.; Ni, X.; Xia, H. Modulation of kanamycin B and kanamycin A biosynthesis in Streptomyces kanamyceticus via metabolic engineering (2017), PLoS ONE, 12, e0181971 .
Organisms: Streptomyces kanamyceticus, Streptomyces kanamyceticus CG305
Protein: kanJ (Q6L732) [Streptomyces kanamyceticus, Streptomyces kanamyceticus CG305]
Natural substrates and products: kanamycin B + 2-oxoglutarate + O2 -> 2'-dehydrokanamycin A + succinate + NH3 + CO2 [Streptomyces kanamyceticus, Streptomyces kanamyceticus CG305]
Metals and ions: Fe2+ (required) [Streptomyces kanamyceticus]
Cloning: expressed in Escherichia coli DH5alpha cells [Streptomyces kanamyceticus]
Names used: kanJ [Streptomyces kanamyceticus]